Curated chemical-gene interactions, Comparative Toxicogenomics Database
Organism: Homo sapiens

The compound results in decreased activity of protein:
- SLC22A12 (PMID 21449597)

Interactions in context:
- the compound inhibits the reaction [SLC22A12 protein results in increased uptake of Uric Acid] (PMID 21272127)

Compound: 6-hydroxybenzbromarone (MeSH C085923)
